Reaction: Heme C C40H42FeN6O8S2 (MNXM167898) = heme b (MNXM249) + 2 L-cysteine (MNXM738068)
Not balanced or not checked.
Compounds:
- Heme C C40H42FeN6O8S2 (MNXM167898; biggM:hemeC)
- heme b (MNXM249; chebi:60344), C34H30FeN4O4, charge -2, SMILES C=CC1=C(C)C2=CC3=C(C=C)C(C)=C4C=C5C(C)=C(CCC(=O)[O-])C6=[N+]5[Fe-2]5(N7C(=CC1=[N+]25)C(C)=C(CCC(=O)[O-])C7=C6)N43
- L-cysteine (MNXM738068; chebi:35235), C3H7NO2S, charge 0, SMILES [NH3+][C@@H](CS)C(=O)[O-]

The same reaction in each source database:
- BiGG: 3 H+ + Heme C C40H42FeN6O8S2 = 2 L-Cysteine + Protoheme C34H30FeN4O4

Names: Heme C synthase

Source identifiers: BiGG HEMECS
MetaNetX MNXR100592
